RHEA:43188: 25S rRNA (uracil(2634)-N(3))-methyltransferase

Enzyme classification: EC 2.1.1.313, 25S rRNA (uracil(2634)-N(3))-methyltransferase
Equation: uridine(2634) in 25S rRNA + S-adenosyl-L-methionine = N(3)-methyluridine(2634) in 25S rRNA + S-adenosyl-L-homocysteine + H(+)
Left side:
- uridine(2634) in 25S rRNA: GENERIC:10395; reactive part UMP residue (CHEBI:65315, position 2634)
- S-adenosyl-L-methionine [S-adenosyl-L-methionine zwitterion]: CHEBI:59789; formula C15H23N6O5S, charge 1; SMILES C[S+](CC[C@H]([NH3+])C(=O)[O-])C[C@H]1O[C@@H](n2cnc3c(N)ncnc32)[C@H](O)[C@@H]1O
Right side:
- N(3)-methyluridine(2634) in 25S rRNA: GENERIC:10396; reactive part N(3)-methyluridine 5'-phosphate residue (CHEBI:74502, position 2634)
- S-adenosyl-L-homocysteine [S-adenosyl-L-homocysteine zwitterion]: CHEBI:57856; formula C14H20N6O5S, charge 0; SMILES Nc1ncnc2c1ncn2[C@@H]1O[C@H](CSCC[C@H]([NH3+])C(=O)[O-])[C@@H](O)[C@H]1O
- H(+) [hydron]: CHEBI:15378; formula H, charge 1; SMILES [H+]
Reaction SMILES (left to right): *O[C@H]1[C@@H](O)[C@H](N2C=CC(=O)NC2=O)O[C@@H]1COP(*)(=O)[O-].C[S+](CC[C@H]([NH3+])C(=O)[O-])C[C@H]1O[C@@H](N2C=NC3=C2N=CN=C3N)[C@H](O)[C@@H]1O>>*O[C@H]1[C@@H](O)[C@H](N2C=CC(=O)N(C)C2=O)O[C@@H]1COP(*)(=O)[O-].NC1=NC=NC2=C1N=CN2[C@@H]1O[C@H](CSCC[C@H]([NH3+])C(=O)[O-])[C@@H](O)[C@H]1O.[H+]
Status: approved, chemically balanced.
Cross-references: MetaCyc RXN-15846
Specific form of: uridine in 25S rRNA + S-adenosyl-L-methionine = N(3)-methyluridine in 25S rRNA + S-adenosyl-L-homocysteine + H(+) (RHEA:54588)

Enzymes curated in Swiss-Prot (1 proteins, 1 organisms):
- Saccharomyces cerevisiae (strain ATCC 204508 / S288c) (Baker's yeast): BMT5, 25S rRNA (uridine(2634)-N(3))-methyltransferase (P40493; experimental; PMID:24335083)

Literature: PMID:24335083
